A logical model


Species
- BUD: levels 0-1. Mass acts indirectly on BUD, through Cln2, Cln3 and Clb5 which are not represented here for the sake of simplicity. In this model mass is thus required to activate BUD. Hsl1 and Hsl7 are recruited and activated at the bud neck, where they can inactivate Swe1. When BUD formation fails, a MAPK pathway is thought to inhibit Mih1.
- SBF: levels 0-1. Transcription factor, activated by the G1 cyclins, and thus indirectly by mass (cf yeast cell cycle core model) Activates the transcription of SBF activates the transcription of Swe1
- Swe1: levels 0-2. Kinase. Budding yeast homologue of Wee1. Activated by the MBF and inhibited by Hsl1 and Hsl7. Inhibits Clb2 activity by phosphorylating its Cdk partner Cdc28 on tyrosine-19.
- Mih1: levels 0-2. Phosphatase.Budding yeast homologue of Cdc25. Activates Clb2 by removing an inhibitory phosphate from Cdc28 on tyrosine-19.
- Clb2: levels 0-2. B-type cyclin essential for mitosis, present in S/G2/M phase (represents both Clb1 and Clb2 in the model).
- MASS: levels 0-2. Represents the mass of the cell. Considered an input in this model. We assume that mass increase inpacts the cell cycle by increasing Cyclins concentration in the nucleus. In the wild-type, MASS has to cross the first threshold to initiate the cycle. MASS has to cross the second threshold to overcome the morphogenesis checkpoint inhibition of Clb2.
- Mpk1: levels 0-1. Kinase. Budding yeast homologue of Wee1. Activated by the MBF and inhibited by Hsl1 and Hsl7. Inhibits Clb2 activity by phosphorylating its Cdk partner Cdc28 on tyrosine-19.
- Hsl1: levels 0-1. Activation depends on bud presence. Inhibits Swe1 (mecanism is unclear.)

Logical rules
- BUD: level 1 if MASS >= 1; otherwise 0
   inputs: MASS (activates)
- SBF: level 1 if Clb2 <= 1 and MASS >= 1; otherwise 0
   inputs: Clb2 (inhibits), MASS (activates)
- Swe1: level 1 if SBF = 1 and Clb2 <= 1 and Hsl1 = 1 or SBF = 1 and Clb2 = 2 and Hsl1 = 0; level 2 if SBF = 1 and Clb2 <= 1 and Hsl1 = 0; otherwise 0
   inputs: SBF (activates), Clb2 (inhibits), Hsl1 (inhibits)
- Mih1: level 1 if Clb2 = 0 and Mpk1 = 0 or Clb2 >= 1 and Mpk1 = 1; level 2 if Clb2 >= 1 and Mpk1 = 0; otherwise 0
   inputs: Clb2 (activates), Mpk1 (inhibits)
- Clb2: level 1 if Swe1 = 1 and Mih1 <= 1 and MASS = 1 or Swe1 = 2 and Mih1 = 0 and MASS >= 1 or Swe1 = 2 and Mih1 = 1 and MASS = 1; level 2 if Swe1 = 0 and MASS >= 1 or Swe1 = 1 and Mih1 <= 1 and MASS = 2 or Swe1 = 1 and Mih1 = 2 and MASS >= 1 or Swe1 = 2 and Mih1 = 1 and MASS = 2 or Swe1 = 2 and Mih1 = 2 and MASS >= 1; otherwise 0
   inputs: Swe1 (inhibits), Mih1 (activates), MASS (activates)
- MASS: level 1 if MASS = 1; level 2 if MASS = 2; otherwise 0
   inputs: MASS (activates)
- Mpk1: level 1 if BUD = 0; otherwise 0
   inputs: BUD (inhibits)
- Hsl1: level 1 if BUD = 1; otherwise 0
   inputs: BUD (activates)

This is source.multivalued (SBML model, repository sybila/biodivine-boolean-models).



Leaning on the differential model published by Ciliberto et al (2003), we have delineated a logical model for the regulatory network monitoring the formation of the bud (BUD), called the morphogenetic check-point (MCP). This model accounts for the fact that the cell cycle is temporary blocked in G2 phase in case of budding defect. This G2 blocking can be bypassed in the presence of high Clb2 activity level, which correlates with the growth of the cell. Consequently, nuclear division occurs without cell division, thereby giving rise to dinucleate cells. To properly model this phenomenon, we have considered a second threshold for the MASS component, which denotes a mass large enough to bypass G2 arrest. This logical model recapitulates the wild-type and knockout phenotypes considered by Ciliberto et al (2003), as well as three additional knockout mutants described in Harrison et al (2001). As this model focuses on Clb2 activation depending on the mass of the cell, its dynamics is analysed in terms of stable states for each possible value of MASS.